hsd17b1 (ZFIN:ZDB-GENE-040901-5)
Organism: Danio rerio
Type: Gene Ontology causal activity model

Annotated activities:
- hsd17b1 has estradiol 17-beta-dehydrogenase [NAD(P)+] activity [direct assay: PMID 15026171]
- hsd17b1 acts causally upstream of or within androgen metabolic process [direct assay: PMID 17467981]
- hsd17b1 acts causally upstream of or within estrogen biosynthetic process [direct assay: PMID 15026171]
- hsd17b1 has not testosterone dehydrogenase (NAD+) activity [direct assay: PMID 15026171]
- hsd17b1 has steroid dehydrogenase activity [direct assay: PMID 17467981]
Other statements:
- estradiol 17-beta-dehydrogenase [NAD(P)+] activity